NotG, Cytochrome P450 (MITE MITE0000245; uniprot E1ACQ2, genpept ADM34140.1)

Organism: Aspergillus sp. MF297-2
Cluster: notoamide A (MIBiG BGC0001084)
Cofactors: Heme, Fe
To date, there is no hard experimental proof for the tryptophan-hydroxylation by NotG.

Reaction 1: hydroxylation. Hydroxylation of deoxybrevianamide E in notoamide biosynthetic pathway.
  C=CC(C)(C)c1[nH]c2ccccc2c1C[C@@H]1NC(=O)[C@@H]2CCCN2C1=O => C=CC(C)(C)c1[nH]c2cc(O)ccc2c1C[C@@H]1NC(=O)[C@@H]2CCCN2C1=O (Hydroxylation of deoxybrevianamide E to 6-OH deoxybrevianamide E.) [intermediate]
  reaction SMARTS: [#6@:1]12-[#6:20](=[#8:21])-[#7:19]-[#6@@:8](/[#6:9]-[#6:10]3:[#6:18]4:[#6:13](:[#6:14]:[#6:15]:[#6:16]:[#6:17]:4):[n&H1:12]:[#6:11]:3-[#6:22](-[#6:25])(-[#6:24])-[#6:23]=[#6:26])-[#6:6](=[#8:7])-[#7:5]-1-[#6:4]-[#6:3]-[#6:2]/2>>[#6@:1]12-[#6:20](=[#8:21])-[#7:19]-[#6@@:8](/[#6:9]-[#6:10]3:[#6:18]4:[#6:13](:[#6:14]:[#6:15](-[#8]):[#6:16]:[#6:17]:4):[n&H1:12]:[#6:11]:3-[#6:22](-[#6:25])(-[#6:24])-[#6:23]=[#6:26])-[#6:6](=[#8:7])-[#7:5]-1-[#6:4]-[#6:3]-[#6:2]/2
  evidence: Inference from genomic data and chemical structure; doi:10.1021/ja1049302

References: doi:10.1021/ja1049302, doi:10.1039/C2MD20029E